Type: phenotype
Organism: Homo sapiens

Curated causal relations that act on it:
- FOXP3 (Forkhead box protein P3) up-regulates [this phenotype] (indirect).
  Evidence (PMID 15785758; Homo sapiens): Viewed as a whole, the available data demonstrate essential involvement of Foxp3 in the development and function of CD4 + CD25 + T reg cells.
- ERK1/2 (protein family: MAPK3, MAPK1) down-regulates [this phenotype] (indirect).
  Evidence (PMID 23620016; Homo sapiens): In the current study, addition of ERK inhibitors suppressed IL-6-induced RORgammat expression and promoted TGF-beta-induced Foxp3 expression.
  Evidence (PMID 21364186; Homo sapiens): Lowering the extent of costimulation of P2X in T cells diminishes the extent of ERK phosphorylation without affecting TCR-mediated nuclear translocation of NFAT (10). In Tregs, this mechanism would favor the stability of their transcriptional program through the stabilization of nuclear complexes of NFAT and Foxp3 (47).

Regulated entity: T-reg_differentiation
Identifier: SIGNOR-PH91